protein SAMPylation and SAMP-mediated thiolation

Organisms with evidence: Haloferax volcanii
Source: MetaCyc
The source copy stores no step order; order and directions below are inferred from shared metabolites.

Reaction steps:
1. cyclic pyranopterin phosphate + 2 thiocarboxylated [SAMP] C-terminal glycine + H2O => 2 [SAMP] C-terminal glycine + molybdopterin + 4 H+ (EC 2.8.1.12; RXN-18694)
   enzyme: molybdopterin synthase [Haloferax volcanii], encoded by moaE (HVO_1864)
   follows step 3
2. a [SAMP] C-terminal glycine + ATP + H+ => a carboxyadenylated [SAMP] C-terminal glycine + diphosphate (EC 2.7.7.100; RXN-18689)
   enzyme: E1 SAMP-activating enzyme [Haloferax volcanii], encoded by ubaA (HVO_0558)
   follows step 4
3. a carboxyadenylated [SAMP] C-terminal glycine + a [protein]-S-sulfanyl-L-cysteine + a reduced unknown electron carrier => a thiocarboxylated [SAMP] C-terminal glycine + a [protein]-L-cysteine + AMP + H+ + an oxidized unknown electron carrier (EC 2.8.1.-; RXN-18691)
   no enzyme is linked to this step in the database
4. a thiocarboxylated [SAMP] C-terminal glycine + a uridine34 in tRNA + ATP + H2O => a [SAMP] C-terminal glycine + a 2-thiouridine34 in tRNA + AMP + diphosphate + 2 H+ (EC 2.8.1.13; RXN-18693)
   enzyme: tRNA 2-thiolation protein [Haloferax volcanii], encoded by ncsA (HVO_0580)
5. an S-[SAMP]-[E1 SAMP-activating enzyme]-L-cysteine + a [protein]-L-lysine => an N6-SAMP-[protein]-L-lysine + an [E1 SAMP-activating enzyme]-L-cysteine + H+ (EC 2.3.2.-; RXN-18692)
   enzyme: SAMP transferase [Haloferax volcanii], encoded by ubaA (HVO_0558)
   follows step 6
6. an [E1 SAMP-activating enzyme]-L-cysteine + a carboxyadenylated [SAMP] C-terminal glycine => an S-[SAMP]-[E1 SAMP-activating enzyme]-L-cysteine + AMP + H+ (RXN-18690)
   enzyme: E1 SAMP-activating enzyme [Haloferax volcanii], encoded by ubaA (HVO_0558)
   follows step 2

Genes (3): moaE, ubaA, ncsA

Identifier: PWY-7887
Synonyms: small archaeal modifier protein transformation
Pathway class: Protein Modification
Expected taxonomic range: Archaea
